ddit4 (ZFIN:ZDB-GENE-031002-35)
GO-CAM causal activity model. Organism: Danio rerio.

Annotated activities:
- ddit4 acts causally upstream of or within dorsal/ventral pattern formation [mutant phenotype: PMID 23300740]